Canavanine (cpd00257) in ModelSEED biochemistry

formula C5H13N4O3, charge 1, mass 177.0; SMILES NC(=[NH2+])NOCC[C@H]([NH3+])C(=O)[O-]; InChIKey FSBIGDSBMBYOPN-VKHMYHEASA-O

Synonyms: (2S)-2-azaniumyl-4-({[ammonio(imino)methyl]amino}oxy)butanoate; 2-Amino-4-(guanidinooxy)butyric acid; 2-amino-4-(guanidinooxy)butyrate; 2-amino-4-(guanidinooxy)butyric acid; L-Canavanine; L-canavanine; L-canavanine cation; L-canavaninium

KEGG C00308; MetaCyc CANAVANINE; ChEBI 78902

Formed in:
- canavaninosuccinate <=> Fumarate + Canavanine (rxn23778, EC 4.3.2.1)
- Canavanine [inside] <=> Canavanine [outside] (rxn33265)
Consumed in:
- H2O + Canavanine => H+ + Urea + Canaline (rxn23849, EC 3.5.3.1)
- Ornithine + Canavanine <=> L-Arginine + H+ + Canaline (rxn55257)
- O2 + Canavanine => H2O + CO2 + beta-guinidoxypropionamide (rxn59679)